NPC4, non-specific phospholipase C4 (Arabidopsis thaliana)

Lipid-related gene in the LIPID MAPS Proteome Database (LMP010681). Gene ID 821243. UniProt Q9SRQ7.

Synonyms: non-specific phospholipase C4; NPC4; T21P5.5; T21P5_5
Alternate names: non-specific phospholipase C4
EC Number: 3.1.4.3
Summary: PHOSPHOESTERASE FAMILY PROTEIN, NPC4 is significantly induced upon phosphate starvation and plays an important role in the supply of inorganic phosphate and diacylglycerol from membrane-phospholipids during phosphate deprivation.
Catalytic Activity: A phosphatidylcholine + H(2)O = 1,2-diacyl-sn- glycerol + phosphocholine. {ECO:0000269 PubMed:15618226}.
Disruption Phenotype: No visible phenotype under normal growth conditions, but mutant plants display decreased ABA sensitivity in seed germination, root elongation, and stomatal movement and have decreased tolerance to high salinity and water deficiency. Root hair elongation defects under low inorganic phosphate conditions. {ECO:0000269 PubMed:15618226, ECO:0000269 PubMed:20507939, ECO:0000269 PubMed:20699393, ECO:0000269 PubMed:21525137, ECO:0000269 PubMed:23432399}.
Function: Non-specific phospholipase C (PLC) which assumes major PLC activity during inorganic phosphate starvation. Substrate preference is phosphatidylcholine (PC), but can also hydrolyze phosphatidylethanolamine (PE) with lower efficiency. Has no activity toward phosphatidic acid (PA). Plays an important role in the supply of both inorganic phosphate and diacylglycerol from membrane-localized phospholipids during phosphate deprivation. May be required for lipid-derived signaling molecules that positively modulate abscisic acid (ABA) response and promote plant tolerance to drought and salt stresses. May be involved in brassinolide- mediated signaling in root development. {ECO:0000269 PubMed:15618226, ECO:0000269 PubMed:20507939, ECO:0000269 PubMed:20699393, ECO:0000269 PubMed:21525137}.
Induction: Induced by auxin, zeatin, salt and inorganic phosphate deprivation. {ECO:0000269 PubMed:15618226, ECO:0000269 PubMed:20507939, ECO:0000269 PubMed:21525137}.
Similarity: Belongs to the bacterial phospholipase C family. {ECO:0000305}.
Subcellular Location: Cell membrane {ECO:0000305 PubMed:15618226}; Peripheral membrane protein {ECO:0000305 PubMed:15618226}.
Tissue Specificity: Expressed in root tips, cotyledons, on leaf margins, stems, young anthers and funiculus. {ECO:0000269 PubMed:20507939}.
KEGG pathways: Ether lipid metabolism; Glycerophospholipid metabolism; Inositol phosphate metabolism; Metabolic pathways
GO function: phosphatidylcholine phospholipase C activity (IEA); phospholipase C activity (IDA)
GO process: phospholipid catabolic process (IDA); response to stress (IEA)
GO component: plasma membrane (IDA)
Domains: Alkaline-phosphatase-like, core domain; Phosphoesterase